# Lysine hydrochloride (USP)
KEGG drug D02279
Also called: L-Lysine hydrochloride (JP18); L-Lysine monohydrochloride

## Properties
Formula: C6H14N2O2. HCl
Exact mass: 182.0822
Mol weight: 182.6485

## Efficacy
Supplement (lysine)

## Classification
Risk category of Japanese OTC drugs > Third-class OTC drugs > Inorganic and organic chemicals > Lysine
Drugs listed in the Japanese Pharmacopoeia > Chemicals

## Comment
Product (mixture): D12136<JP>

## Cross-references
CAS: 657-27-2
PubChem: 7849338
LigandBox: D02279
NIKKAJI: J203.671A
